Nematodes: The Worm and Its Relatives
Nematodes: The Worm and Its Relatives. Mark Blaxter. PLoS Biol. 2011 Apr;9(4):e1001050. PMC3079589, F1

(A) C. elegans has a direct life cycle, with eggs developing through four larval stages into sexual adults. The larvae resemble the adults except in the lack of fully developed gonads, and their smaller size. The illustration shows the timing of developmental events at 25°C, with hours since fertilisation on the outside of the circle, and hours since hatching on the inside. Moults are indicated by solid black bars. In the hermaphrodite, the first ∼250 germ cells develop as sperm (after the L3 to L4 moult); later germ cells develop as oocytes. In conditions of overcrowding, starvation, or high temperature, C. elegans L1 commit to enter an alternate developmental pathway (via a lipid-storing alternate L2d) that results in the production of a diapausal dauer (“enduring”) L3d. The L3d is non-feeding, resistant to environmental insult, and displays arrested ageing. The L3d resumes development when exposed to sufficient food resources. Other nematodes also have a five-stage life cycle, punctuated by four moults, and many species, including parasites, also have a dauer-like L3 stage. (B) The adult hermaphrodite anatomy is simply observed under light microscopy. Above is an adult animal (length ∼1 mm). In the cartoon below the major organ systems are indicated.
